Reaction: (3R)-3-Hydroxytetradecanoyl-[acyl-carrier protein] (MNXM728567) = (2E)-Tetradecenoyl-[acp] (MNXM728724) + H2O (WATER)
Not balanced or not checked.
Compounds:
- (3R)-3-Hydroxytetradecanoyl-[acyl-carrier protein] (MNXM728567; keggC:C04688), C14H27O2S*, charge 0, SMILES [*]SC(=O)C[C@H](O)CCCCCCCCCCC
- (2E)-Tetradecenoyl-[acp] (MNXM728724; seedM:cpd11467)
- H2O (WATER; mnx:WATER), H2O, charge 0, SMILES [H]O[H]

The same reaction in each source database:
- ModelSEED: HMA = H2O + (2E)-Tetradecenoyl-[acp]

Names: (3R)-3-Hydroxypalmitoyl-[acyl-carrier-protein] hydro-lyase; (3R)-hydroxymyristoyl-ACP dehydratase; 3-hydroxyacyl-[acyl-carrier-protein] dehydratase (n-C14:0); 3-hydroxymyristoyl-[acyl-carrier protein] dehydratase; R04568; fatty-acid synthase; R_R04568_p; fatty-acid synthase system; fatty-acyl-CoA synthase system; 3-hydroxyacyl-[acyl-carrier-protein] dehydratase
EC numbers: 2.3.1.85 (fatty-acid synthase system); 2.3.1.86 (fatty-acyl-CoA synthase system); 4.2.1.59 (3-hydroxyacyl-[acyl-carrier-protein] dehydratase); 4.2.1.61 (Transferred entry: 4.2.1.59)
Source identifiers: ModelSEED rxn05335, ModelSEED rxn31326
MetaNetX MNXR152626
